Relations of Homo sapiens PITX1 in Comparative Toxicogenomics Database, through Pathway Commons
Gene-to-gene relations here were derived automatically, often by joining two papers through a shared chemical. They need not mean that one gene acts on the other.

PITX1 has its expression controlled by ESR2 [PMID 20404318].
PITX1 is affected by 17beta-estradiol [PMID 14699072, 20404318, 21795739, 31614463]; Selenium [PMID 19244175]; Vitamin E [PMID 19244175]; acetylsalicylic acid [PMID 11906190]; aflatoxin B1 [PMID 27153756]; all-trans-retinoic acid [PMID 23810783, 33167477]; antimonite [PMID 32076005]; arsenite(3-) [PMID 23974009, 32076005]; benzo[a]pyrene [PMID 27901495]; bisphenol A [PMID 36232920]; cisplatin [PMID 27392435]; cytarabine [PMID 21198554]; doxorubicin [PMID 16404146]; malathion [PMID 37047231]; methylmercury chloride [PMID 23179753]; sodium arsenite [PMID 34032870]; sulforaphane [PMID 31838189]; temozolomide [PMID 31758290]; triclosan [PMID 30510588]; valproic acid [PMID 29154799].